2-aminoethyl diphenylborinate
Rattus norvegicus, Comparative Toxicogenomics Database, MeSH C538758

Interactions in context:
- 2-aminoethyl diphenylborinate inhibits the reaction [Ethanol results in increased secretion of ALT protein] (PMID 26033013)
- 2-aminoethyl diphenylborinate inhibits the reaction [Ethanol results in increased expression of BAX protein] (PMID 26033013)
- 2-aminoethyl diphenylborinate inhibits the reaction [cadmium acetate results in increased expression of CAPN1 protein] (PMID 28347754)
- 2-aminoethyl diphenylborinate inhibits the reaction [Ethanol results in increased cleavage of CASP3 protein] (PMID 26033013)
- 2-aminoethyl diphenylborinate inhibits the reaction [Calcium Oxalate results in decreased expression of CAT protein] (PMID 37454925)
- 2-aminoethyl diphenylborinate inhibits the reaction [Calcium Oxalate results in decreased expression of CCL2 protein] (PMID 37454925)
- 2-aminoethyl diphenylborinate inhibits the reaction [glyoxylic acid results in increased expression of CCL2 protein] (PMID 37454925)
- 2-aminoethyl diphenylborinate inhibits the reaction [Calcium Oxalate results in decreased expression of CD44 protein] (PMID 37454925)
- 2-aminoethyl diphenylborinate inhibits the reaction [glyoxylic acid results in increased expression of CD44 protein] (PMID 37454925)
- 2-aminoethyl diphenylborinate inhibits the reaction [Calcium Oxalate results in increased expression of CYBB protein] (PMID 37454925)
- 2-aminoethyl diphenylborinate inhibits the reaction [glyoxylic acid results in increased expression of CYBB protein] (PMID 37454925)
- 2-aminoethyl diphenylborinate inhibits the reaction [KNG1 protein promotes the reaction [Capsaicin results in increased secretion of TAC1 protein]] (PMID 16696851)
- 2-aminoethyl diphenylborinate promotes the reaction [KNG1 protein inhibits the reaction [Potassium Chloride results in increased secretion of TAC1 protein]] (PMID 16696851)
- 2-aminoethyl diphenylborinate inhibits the reaction [Calcium Oxalate results in increased expression of NOX4 protein] (PMID 37454925)
- 2-aminoethyl diphenylborinate inhibits the reaction [glyoxylic acid results in increased expression of NOX4 protein] (PMID 37454925)
- 2-aminoethyl diphenylborinate inhibits the reaction [Ethanol results in increased expression of ORAI1 protein] (PMID 26033013)
- 2-aminoethyl diphenylborinate inhibits the reaction [Calcium Oxalate results in decreased expression of SOD1 protein] (PMID 37454925)
- 2-aminoethyl diphenylborinate inhibits the reaction [Calcium Oxalate results in decreased expression of SPP1 protein] (PMID 37454925)
- 2-aminoethyl diphenylborinate inhibits the reaction [glyoxylic acid results in increased expression of SPP1 protein] (PMID 37454925)
- 2-aminoethyl diphenylborinate inhibits the reaction [Ethanol results in increased expression of STIM1 protein] (PMID 26033013)
- 2-aminoethyl diphenylborinate inhibits the reaction [Potassium Chloride results in increased secretion of TAC1 protein] (PMID 16696851)
- 2-aminoethyl diphenylborinate inhibits the reaction [Acetylcholine promotes the reaction [TRPC6 protein results in increased uptake of Calcium]] (PMID 11535132)
- 2-aminoethyl diphenylborinate inhibits the reaction [Thapsigargin promotes the reaction [TRPC6 protein results in increased uptake of Calcium]] (PMID 11535132)

Effects on cell and tissue processes:
- 2-aminoethyl diphenylborinate inhibits the reaction [Ethanol results in increased apoptotic process], in Liver, Cell Line (PMID 26033013)
- 2-aminoethyl diphenylborinate inhibits the reaction [Ethanol results in decreased cell population proliferation], in Liver, Cell Line (PMID 26033013)
- 2-aminoethyl diphenylborinate inhibits the reaction [Calcium Oxalate results in increased positive regulation of lipid catabolic process], in Kidney Tubules, Proximal, Cell Line (PMID 37454925)
- 2-aminoethyl diphenylborinate inhibits the reaction [glyoxylic acid results in increased positive regulation of lipid catabolic process], in Kidney (PMID 37454925)
- 2-aminoethyl diphenylborinate inhibits the reaction [Calcium Oxalate results in increased positive regulation of reactive oxygen species biosynthetic process], in Kidney Tubules, Proximal, Cell Line (PMID 37454925)
- 2-aminoethyl diphenylborinate inhibits the reaction [Acetylcholine results in increased positive regulation of vasoconstriction], in Umbilical Veins (PMID 27421582)
- 2-aminoethyl diphenylborinate inhibits the reaction [cirazoline results in increased positive regulation of vasoconstriction], in Tail, Arteries (PMID 11964372)
- 2-aminoethyl diphenylborinate inhibits the reaction [cadmium acetate results in increased reactive oxygen species biosynthetic process], in Kidney Tubules, Proximal, Cells, Cultured (PMID 28347754)
- 2-aminoethyl diphenylborinate inhibits the reaction [cirazoline affects regulation of cytosolic calcium ion concentration], in Tail, Arteries (PMID 11964372)
- 2-aminoethyl diphenylborinate inhibits the reaction [Ethanol affects regulation of cytosolic calcium ion concentration], in Liver, Cell Line (PMID 26033013)
- 2-aminoethyl diphenylborinate inhibits the reaction [Ethanol affects regulation of mitochondrial membrane potential], in Liver, Cell Line (PMID 26033013)
- 2-aminoethyl diphenylborinate inhibits the reaction [EDN1 protein results in increased vasoconstriction], in Pulmonary Artery (PMID 34478853)
- 2-aminoethyl diphenylborinate inhibits the reaction [Oxygen deficiency promotes the reaction [EDN1 protein results in increased vasoconstriction]], in Pulmonary Artery (PMID 34478853)
